Pathway figure: TGFB/SMAD signaling pathway
Paper: New Insights into Antioxidant Peptides: An Overview of Efficient Screening, Evaluation Models, Molecular Mechanisms, and Applications. Yuhao Zhang, et al. Antioxidants (Basel). 2024 Feb;13(2). PMC10886007, F3
Candidate Homo sapiens genes, from OCR of the figure and alias matching: GDF11, SMAD2, SMAD3, SMAD1, SMAD5, BMP2, BMP7, BMP4, SMAD7, SMAD4, SMAD6

Caption: TGF-β/SMAD signaling pathway. The TGF-β and BMP, as different signaling molecules, can activate pro-fibrotic and anti-fibrotic pathways, respectively. TGF-β: transforming growth factor β; GDF-11: growth differentiation factor 11; TGF-βRI: transforming growth factor β type I receptor; TGF-βRII: transforming growth factor β type II receptor; SMAD: small mothers against decapentaplegic; BMP: bone morphogenetic protein; BMPRI: bone morphogenetic protein type I receptor; BMPRII: bone morphogenetic protein type II receptor
